ArsR regulon
Corynebacterium glutamicum ATCC 13032, RegPrecise 3

Biological process: Arsenic resistance
Effector: Arsenite; Arsenate
Regulator family: ArsR
Regulator locus tag: cg0317, cg1704
Regulog: ArsR - Corynebacteriaceae
Regulator type: Transcription factor
Regulation mode: repressor
Size: 6 genes in 4 operons
Method: comparative genomics reconstruction; positions are relative to the first gene's start codon

Regulated operons:
- arsB-arsC. Sites: ATATTGACGAATGTCGATAT at -69 (score 6.1); ATATCGACAGGTATCAATAT at -35 (score 6.2). Genes: arsB (cg1705): Arsenite efflux membrane protein; arsC (cg1706): Arsenate reductase (EC 1.20.4.1).
- arsB-arsC. Sites: ATATAGACGCACATCGATAT at -69 (score 5.8); ATATCGGCAAACATCAATAT at -36 (score 5.6). Genes: arsB (cg0318): Arsenite efflux membrane protein; arsC (cg0319): Arsenate reductase (EC 1.20.4.1).
- arsR. Sites: ATATTGATGTTTGCCGATAT at -65 (score 5.6); ATATCGATGTGCGTCTATAT at -32 (score 5.8). Genes: arsR (cg0317): Arsenic resistance transcriptional regulator ArsR, ArsR family.
- arsR. Sites: ATATTGATACCTGTCGATAT at -65 (score 6.2); ATATCGACATTCGTCAATAT at -31 (score 6.1). Genes: arsR (cg1704): Arsenic resistance transcriptional regulator ArsR, ArsR family.
